MYO5A
Type: protein
Organism: Homo sapiens
Identifier: Q9Y4I1
Protein name: Unconventional myosin-Va

Curated causal relations that act on it:
- AKT2 (RAC-beta serine/threonine-protein kinase) up-regulates the activity of MYO5A by phosphorylation at Thr1650 (PTGLRKRtSSIADEG).
  Evidence (PMID 17515613; Mus musculus, NIH-3T3 cell): Here we identify an Akt consensus phosphorylation motif in the actin-based motor protein myosin 5a and show that insulin stimulation leads to phosphorylation of myosin 5a at serine 1650. This Akt-mediated phosphorylation event enhances the ability of myosin 5a to interact with the actin cytoskeleton.Taken together, these data indicate that myosin 5a is a newly identified direct substrate of Akt2 and, upon insulin stimulation, phosphorylated myosin 5a facilitates anterograde movement of GLUT4 vesicles along actin to the cell surface.